Organism: Toxoplasma gondii ME49
Source: Library of Apicomplexan Metabolic Pathways (LAMP)

Enzymes:
- Thiamine diphosphokinase; EC Number: 2.7.6.2; Gene id: TGME49_215250
- Pyruvate dehydrogenase E1 alpha subunit; EC number: 1.2.4.1; Gene id: TGME49_245670; Protein localisation: Apicoplast; Localisation data source: Apiloc; Previous publication; Orthology transformation from P. falciparum
- Pyruvate dehydrogenase E1 beta subunit; EC number: 1.2.4.1; Gene id: TGME49_272290; Protein localisation: Apicoplast; Localisation data source: Apiloc; Previous publication
- Oxoglutarate dehydrogenase E1 subunit; EC number: 1.2.4.2; Gene id: TGME49_244200; Protein localisation: Mitochondrion; Localisation data source: Previous publication
- Branched-chain alpha-keto-acid dehydrogenase E1 alpha chain; EC number: 1.2.4.4; Gene id: TGME49_239490; Protein localisation: Mitochondrion; Localisation data source: Previous publication
- Branched-chain alpha-keto-acid dehydrogenase E1 alpha chain; EC number: 1.2.4.4; Gene id: TGME49_292100
- Branched-chain alpha-keto-acid dehydrogenase E1 alpha chain; EC number: 1.2.4.4; Gene id: TGME49_314400; Protein localisation: Mitochondrion; Localisation data source: Previous publication
- Transketolase; EC number: 2.2.1.1; Gene id: TGME49_318310; Protein localisation: Nucleus; Localisation data source: Previous publication

This is the pathway Thiamine salvage

Thiamine pyrophosphate is the metabolically active form thiamine, also known as vitamin B1. Thiamine pyrophosphate is an important cofactor of enzymes of carbohydrate and amino acid metabolism such as pyruvate dehydrogenase, 2-oxoglutarate dehydrogenase, pyruvate decarboxylase and dihydrolipoamide dehydrogenase. Plants, bacteria and fungi can synthesise thiamine, whereas mammals salvage it from diet. Mammals possess the enzyme which catalyses pyro-phosphorylation of thiamine to thiamine pyrophosphate, thiamine diphosphokinase (TPK). Plasmodium falciparum can synthesise Thiamine phosphate (TMP) from 4-methyl-5-(2-phosphoethyl)-thiazole (THZ-P) and 4-amino-2-methyl-5-hydroxymethyl pyrimidine diphosphate (HMP-PP) by the action of the enzymes THZ kinase (ThiM), HMP/HMP-kinase (ThiD) and thiamine phosphate synthase (ThiE) in addition to salvaging thiamine from host (thiamine metabolism). ThiM and ThiD enzymes were biochemically characterised and the ability of ThiE in generating thiamine phosphate was studied in ThiE-negative Escherichia coli mutants. In addition, their expression in all blood stages of P. falciparum was observed [1, 2].The only enzyme missing in Plasmodium is thiamine phosphate kinase (ThiL) which is necessary for phosphorylation of de novo synthesised TMP. TPK, the enzyme involved in pyro-phosphorylation of salvaged thiamine to thiamine pyrophosphate is present in P. falciparum [2]. The analysis of kinetic parameters of P. falciparum TPK shows that it does not accept TMP as substrate [3] and this suggests that TMP needs to be dephosphorylated by a nonspecific phosphatase in order to be pyro-phosphorylated to TPP [4]. The analysis of Toxoplasma gondii gene models shows the absence of the enzymes catalysing de novo thiamine biosynthesis. As in mammals, it possesses the enzyme TPK and it can catalyse pyro-phosphorylation of thiamine salvaged from host to thiamine pyrophosphate, the active form of vitamin B1. The transporters involved in uptake of thiamine across parasite plasma membrane and translocation of active TPP across organellar membranes are not yet identified in both T. gondii and P. falciparum.
Thiamine pyrophosphate dependent enzymes in T. gondii genome
